MNXR104131: reaction in the MetaNetX namespace

Reaction: 4 CMP (MNXM1103302) + S4lnbl4fn4m2masn (MNXM165142) = 4 CMP-N-acetyl-beta-neuraminate (MNXM1103953) + Lnbl4fn4m2masn (MNXM164892)
Not balanced or not checked.

The same reaction in each source database:
- BiGG S23TN15g: 4 H+ + 4 CMP C9H12N3O8P + S4lnbl4fn4m2masn[g] = 4 CMP-N-acetylneuraminate + Lnbl4fn4m2masn[g]
